Organism: Cyanobacteria
Source: RegPrecise 3
Regulator type: Transcription factor
Genomes: Synechococcus elongatus PCC 7942 (1 genes); Synechocystis sp. PCC 6803 (1 genes)
Most common sites: ACAGTT-(19)-ACAGTT-(11)-AACTGT-(7)-GCAATT, ACAGTT-(19)-ACAGTT-(11)-AACTGT-(7)-ACAATT

Regulated gene orthologs, most conserved first:
- Cyan7425_2936 (hypothetical protein): 1 of 2 genomes (Synpcc7942_1724)
- PF10025 (hypothetical protein): 1 of 2 genomes (slr5087)

Regulog: sll5086 - Cyanobacteria
Regulator family: GntR/MocR
